# RGCC (regulator of cell cycle)

Organism: Homo sapiens
Source: CollecTRI2
Regulator class: candidate transcription cofactor
Content: signed links from curated resources and from text mining of abstracts (ExTRI2); counts in brackets are statements of an increase or a decrease

Activated targets (36):
- AAGAB (alpha and gamma adaptin binding protein): ExTRI2; PMID 21636805
- ACTA1 (actin alpha 1, skeletal muscle): ExTRI2 (5 up, 0 down); PMID 19158077, 23000427, 35462050, 21307346
- ACTA2 (actin alpha 2, smooth muscle): ExTRI2 (7 up, 0 down); PMID 21990365, 17327222, 30006805
- AKT1 (AKT serine/threonine kinase 1): ExTRI2 (2 up, 1 down); PMID 27619159, 19162005, 25770350
- ARHGDIA (Rho GDP dissociation inhibitor alpha): ExTRI2; PMID 27619159
- BCL2 (BCL2 apoptosis regulator): ExTRI2; PMID 24833469
- CCNB1 (cyclin B1): ExTRI2; PMID 15591621
- CCND1 (cyclin D1): ExTRI2 (2 up, 0 down); PMID 27619159, 24833469
- CCND3 (cyclin D3): ExTRI2; PMID 27619159
- CDK1 (cyclin dependent kinase 1): ExTRI2 (6 up, 0 down); PMID 29385536, 15591621, 11687586, 21636805, 22163048, 19162005, 15713436
- CDKN2C (cyclin dependent kinase inhibitor 2C): ExTRI2; PMID 31853279
- FN1 (fibronectin 1): ExTRI2, GOA (6 up, 1 down); PMID 23000427, 21307346, 30006805, 28536621, 23715780, 19158077
- IL1B (interleukin 1 beta): ExTRI2 (3 up, 0 down); PMID 29507108
- IL6 (interleukin 6): ExTRI2; PMID 31853279
- KDR (kinase insert domain receptor): ExTRI2 (3 up, 0 down); PMID 23695833
- MMP2 (matrix metallopeptidase 2): ExTRI2 (2 up, 0 down); PMID 23715780, 24833469
- MMP9 (matrix metallopeptidase 9): ExTRI2 (2 up, 0 down); PMID 23715780, 24833469
- MYOCD (myocardin): ExTRI2; PMID 35462050
- NES (nestin): ExTRI2 (2 up, 0 down); PMID 30006805
- NOS2 (nitric oxide synthase 2): ExTRI2 (3 up, 0 down); PMID 29507108
- PGF (placental growth factor): ExTRI2 (2 up, 0 down); PMID 23695833
- PLK1 (polo like kinase 1): ExTRI2; PMID 38102722
- PTGS2 (prostaglandin-endoperoxide synthase 2): ExTRI2; PMID 31601783
- RELA (RELA proto-oncogene, NF-kB subunit): ExTRI2 (2 up, 0 down); PMID 31853279
- ROCK1 (Rho associated coiled-coil containing protein kinase 1): ExTRI2; PMID 27619159
- SIRT1 (sirtuin 1): ExTRI2; PMID 24397908, 19883641
- SNAI1 (snail family transcriptional repressor 1): ExTRI2 (3 up, 0 down); PMID 19158077, 21307346, 23715780
- SNAI2 (snail family transcriptional repressor 2): ExTRI2 (3 up, 0 down); PMID 21307346, 19158077, 23715780
- SREBF1 (sterol regulatory element binding transcription factor 1): ExTRI2 (2 up, 0 down); PMID 26134570
- STAT1 (signal transducer and activator of transcription 1): ExTRI2; PMID 34668840
- TAGLN (transgelin): ExTRI2 (3 up, 0 down); PMID 17327222, 35462050
- TES (testin LIM domain protein): ExTRI2; PMID 31853279
- TGFB1 (transforming growth factor beta 1): ExTRI2; PMID 25418473
- VCAM1 (vascular cell adhesion molecule 1): ExTRI2 (3 up, 1 down); PMID 29449334, 31853279
- VEGFA (vascular endothelial growth factor A): ExTRI2; PMID 31853279
- VIM (vimentin): ExTRI2 (3 up, 1 down); PMID 28810656, 28470188, 23715780, 33569054

Repressed targets (15):
- ADRB3 (adrenoceptor beta 3): ExTRI2 (0 up, 2 down); PMID 29579398
- AGTR1 (angiotensin II receptor type 1): ExTRI2; PMID 30355157
- AGTRAP (angiotensin II receptor associated protein): ExTRI2; PMID 30355157
- CDH1 (cadherin 1): ExTRI2 (3 up, 4 down); PMID 23715780, 28470188, 21307346, 19158077, 28536621
- CDH2 (cadherin 2): ExTRI2; PMID 19158077
- FABP7 (fatty acid binding protein 7): ExTRI2; PMID 33569054
- FGF2 (fibroblast growth factor 2): ExTRI2; PMID 19652095
- FOXO1 (forkhead box O1): ExTRI2; PMID 25770350
- GFAP (glial fibrillary acidic protein): ExTRI2; PMID 33569054
- ICAM1 (intercellular adhesion molecule 1): ExTRI2 (2 up, 1 down); PMID 29449334
- IL2 (interleukin 2): ExTRI2; PMID 25770350
- MIR26B (microRNA 26b): ExTRI2; PMID 32325539
- STAT3 (signal transducer and activator of transcription 3): ExTRI2; PMID 34668840
- STC1 (stanniocalcin 1): ExTRI2; PMID 34394104
- WDFY1 (WD repeat and FYVE domain containing 1): ExTRI2; PMID 34394104

Targets with no sign in the literature, given a positive sign by the database's default rules (7):
- PRKDC (protein kinase, DNA-activated, catalytic subunit): ExTRI2; PMID 29636874
- FASLG (Fas ligand): ExTRI2; PMID 23000427
- SMC3 (structural maintenance of chromosomes 3): ExTRI2; PMID 29636874
- GFPT1 (glutamine--fructose-6-phosphate transaminase 1): ExTRI2; PMID 25356107
- RHOA (ras homolog family member A): ExTRI2; PMID 27619159
- SLC2A12 (solute carrier family 2 member 12): ExTRI2; PMID 25356107
- GLP2R (glucagon like peptide 2 receptor): ExTRI2; PMID 25356107
